Pathway figure: PI3K/AKT signaling pathway and miRNAs in pancreatic cancer
Paper: Using microRNAs Networks to Understand Pancreatic Cancer—A Literature Review. Oskar Przybyszewski, et al. Biomedicines. 2024 Aug;12(8). PMC11351910, F3
Automatic matches of the figure's words to Homo sapiens gene names (unchecked): EGF, EGFR, MUC4, TP53, MIR150, PTEN, PDK1, MTOR, MIR21, MIR221

Caption: PI3K/AKT signaling pathway and miRNAs in pancreatic cancer. The figure was partly generated using Servier Medical Art, provided by Servier, licensed under a Creative Commons Attribution 3.0 unported license
